Curated chemical-gene interactions, Comparative Toxicogenomics Database
Organism: Sus scrofa

Effects on cell and tissue processes:
- the compound inhibits the reaction [[imeglimin co-treated with Glucose] results in increased cell population proliferation], in Islets of Langerhans (PMID 40638403)

Compound: alanosine (MeSH C000082)
